RB1 (retinoblastoma 1)
Signalling relations curated in SPIKE. Organism: Homo sapiens.

Member of: pRB*/E2F1/DP1*/SWI/SNF/HDAC1 (complex); HDAC1-PP1-RB (complex); Rb:E2F1 (complex); Rb:E2F4:DP-1 (complex); Rb:E2F2:DP-1 (complex); RB Family (family)
Upstream: MIR106A inhibits (-) RB1. activity assay [Volinia 2006, PMID 16461460]
Upstream: PP1 activates (+) RB1 by dephosphorylation. Generated from Curie catalysis re35_c_s158 and reaction () [Calzone 2008, PMID 18319725] [Ludlow 1993, PMID 8380224] [Vidal 2000, PMID 10773440]
Upstream: MIR675 inhibits (-) RB1. Luciferase activity assay [Tsang 2010, PMID 19926638]
Upstream: TP53 activates (+) RB1 by transcription regulation. Automated transfer [Riley 2008, PMID 18431400]
Upstream: CDK9 activates (+) RB1 by phosphorylation [Simone 2002, PMID 12037672]
Upstream: P-TEFb complex activates (+) RB1 by phosphorylation [Simone 2002, PMID 12037672]
Upstream: SWI/SNF activates (+) the regulation of E2F2 by RB1 by physical interaction, acting on RB1 [Roberts 2004, PMID 14964309]
Upstream: SWI/SNF activates (+) the regulation of E2F1-3 by RB1 by physical interaction, acting on RB1 [Roberts 2004, PMID 14964309]
Upstream: SWI/SNF activates (+) the regulation of E2F1 by RB1 by mrna stability, acting on RB1 [Roberts 2004, PMID 14964309]
Upstream: ABL1 regulates (effect not stated) RB1. Extracted automatically from Kegg XML filespath:hsa04110
Upstream: MDM2 inhibits (-) RB1. Extracted automatically from Kegg XML filespath:hsa04110
Upstream: KDM6A activates (+) RB1 by transcription regulation [Wang 2010, PMID 20123895]
Upstream: CycD-Cdk4 inhibits (-) the regulation of E2F1-3 by RB1 by phosphorylation, acting on RB1 [Cloud 2002, PMID 11909960]
Upstream: CDK6 inhibits (-) RB1 by phosphorylation [Cheng 2003, PMID 14627988]
Upstream: CDK4 inhibits (-) RB1 by phosphorylation [Cheng 2003, PMID 14627988]
Upstream: CDK2 inhibits (-) RB1 by phosphorylation [Cheng 2003, PMID 14627988] [Morris 2010, PMID 20418918]
Upstream: AURKB activates (+) the regulation of E2F1 by RB1 by phosphorylation, acting on RB1. Aurora B phosphorylation leads to stabilization of Rb:E2F1 complexes and inhibition of endoreduplication, consistent with an Aurora B role in negatively regulating DNA synthesis after an aberrant mitosis with failed cytokinesis [Nair 2009, PMID 19225156]
Upstream: AURKB activates (+) RB1 by phosphorylation. Aurora B phosphorylation leads to stabilization of Rb:E2F1 complexes and inhibition of endoreduplication, consistent with an Aurora B role in negatively regulating DNA synthesis after an aberrant mitosis with failed cytokinesis [Nair 2009, PMID 19225156]
Upstream: PPP1CA activates (+) RB1 by dephosphorylation [Guo 2002, PMID 12202491]
Upstream: ABL1 inhibits (-) RB1 by phosphorylation [Colicelli 2010, PMID 20841568] [Nagano 2006, PMID 16158058]
Upstream: E2F1-3 activates (+) RB1 by transcription regulation [Kel AE 2001, PMID 11491305]
Upstream: YY1 regulates (effect not stated) RB1 by physical interaction [Petkova V 2001, PMID 11118439]
Downstream: RB1 activates (+) HIF1A by physical interaction [Budde 2005, PMID 15674338]
Downstream: RB1 inhibits (-) the regulation of CCNA2 by E2F1 by physical interaction, acting on E2F1 [Zhang 2001, PMID 11420730]
Downstream: RB1 inhibits (-) YY1 by physical interaction [Petkova V 2001, PMID 11118439] [Hiromura 2003, PMID 12588874]
Downstream: RB1 inhibits (-) E2F1-3 by physical interaction [Calo 2010, PMID 20686481]
Downstream: RB1 inhibits (-) E2F1 by physical interaction [P?tzer 2007, PMID 17488475]
Downstream: RB1 inhibits (-) E2F3 by physical interaction [P?tzer 2007, PMID 17488475]
Downstream: RB1 inhibits (-) E2F2 by physical interaction [P?tzer 2007, PMID 17488475]
Interacts with: HNF4A [PMID 15767262]; CDK2 (IP) [PMID 10542199, 16189514]; NFIX [PMID 11896613]; ATF2 [PMID 1641004]; ENC1 (IP) [PMID 16189514]; RING1 (IP) [PMID 16189514]; FOS (IP) [PMID 16189514]; MAPK14 [PMID 17380128]; HMGB1 (IP) [PMID 16189514]; THOC1 (IP) [PMID 16189514]; HIF1A (IP) [PMID 15674338]; MORF4L2 (Y2H) [PMID 14506250, 17145710]; AR (IP) [PMID 9813067, 16713569]; E2F transcriptional activators [PMID 17488475]; ALG1 (IP) [PMID 16616919]; EID1 (IP) [PMID 16189514]; MDM2 [PMID 16374512]; RBBP8 (IP) [PMID 9721205, 10779361, 16189514]; RB1 (Y2H) [PMID 8288605]; RB1 (Y2H) [PMID 8288605]; RBBP4 (IP) [PMID 16189514]; ARID4A (IP) [PMID 10490602]; CCNA1 (IP) [PMID 16189514]; MAPK9 (IP) [PMID 16189514]; PRKRA (IP) [PMID 16189514]
Interacts with: PHB1 (IP) [PMID 16189514]; FRK (IP) [PMID 7664264, 16189514]; DGKZ (Y2H) [PMID 17145710]; CDK4 (IP) [PMID 16189514, 17045206]; RBBP9 (IP) [PMID 16189514]; CHEK1 [PMID 17380128]; PURA [PMID 7592647]; BRCA1 (IP) [PMID 16713569]; CUX1 [PMID 12891711]; ARNT [PMID 9712901]; RAF1 (IP) [PMID 16189514]; PML (IP) [PMID 16189514]; FOXM1 [PMID 15024056, 16913845]; MDM4 (IP) [PMID 16510145]; LMNA (IP) [PMID 12475961, 16189514]; TAF1 (IP) [PMID 9858607, 16713569]; SUV39H1 (IP) [PMID 16189514]; ID2 [PMID 11034201]; TRIP11 (IP) [PMID 16713569]; GTF3C2 (IP) [PMID 16189514]; SPIB (IP) [PMID 16189514]; ELF1 (IP) [PMID 16189514]; MNAT1 (IP) [PMID 16189514]; SMARCA4 [PMID 7923370]; SNAPC1 (IP) [PMID 16189514]
Interacts with: SNAPC3 (IP) [PMID 16189514]; NDC80 (IP) [PMID 16189514]; MCM7 (IP) [PMID 9705868, 16189514]; PA2G4 (IP) [PMID 11268000, 16189514]; HDAC3 (IP) [PMID 16189514]; PPARG [PMID 12479814]; AATF (IP) [PMID 16189514]; E2F1 (Y2H) [PMID 11713253, 16249186, 17145710]; PPP1CA (IP) [PMID 12434308, 16189514]; HDAC2 [PMID 10228159]; CTBP1 (IP) [PMID 16713569]; TMPO (IP) [PMID 16713569]; E2F2 (IP) [PMID 16189514, 17380128]; BAG1 (IP) [PMID 16189514]; CBX4 (IP) [PMID 16189514]; PPIA (IP) [PMID 16189514]; PIK3R3 (IP) [PMID 16189514]; TBP (IP) [PMID 16713569]; TGM2 (IP) [PMID 16189514]; CDK1 [PMID 10542199]; MORF4L1 (IP) [PMID 16189514]; HDAC1 (IP) [PMID 10228159, 16189514, 16766265]; SERPINB2 (IP) [PMID 16189514]; CHEK2 (IP) [PMID 17380128]; E2F3 [PMID 10779361, 17488475]
Interacts with: E4F1 (IP) [PMID 16189514]; NCOA6 (IP) [PMID 14645241]; RACK1 (IP) [PMID 16189514]; AHR (Y2H) [PMID 17145710]